VAMP2: innate immunity interactions
Curated in InnateDB. Organism: Homo sapiens.

EGR1 interacts with VAMP2 (physical association; VAMP2 dna). chromatin immunoprecipitation assay, prostate cancer cell line, PMID 19032775